HES1 promoter corepressor complex

Organism: Homo sapiens

Subunits:
Cell division protein kinase 7 (CDK7, UniProt P50613), EC 2.7.11.22; 2.7.11.23. Cyclin-dependent kinases (CDKs) are activated by the binding to a cyclin and mediate the progression through the cell cycle. Each different complex controls a specific transition between two subsequent phases in the cell cycle. CDK7 is the catalytic subunit of the CDK-activating kinase (CAK) complex, a serine-threonine kinase. CAK activates the cyclin-associated kinases CDK1, CDK2, CDK4 and CDK6 by threonine phosphorylation. CAK complexed to the core-TFIIH basal transcription factor activates RNA polymerase II by serine phosphorylation of the repetitive C-terminus domain (CTD) of its large subunit (POLR2A), allowing its escape from the promoter and elongation of the transcripts. Involved in cell cycle control and in RNA transcription by RNA polymerase II. Its expression and activity are constant throughout the cell cycle
CREB-binding protein (CREBBP, UniProt Q92793), EC 2.3.1.48. Acetylates histones, giving a specific tag for transcriptional activation. Also acetylates non-histone proteins, like NCOA3 and FOXO1. Binds specifically to phosphorylated CREB and enhances its transcriptional activity toward cAMP-responsive genes. Acts as a coactivator of ALX1 in the presence of EP300.
Histone acetyltransferase p300 (EP300, UniProt Q09472), EC 2.3.1.48. Functions as histone acetyltransferase and regulates transcription via chromatin remodeling. Acetylates all four core histones in nucleosomes. Histone acetylation gives an epigenetic tag for transcriptional activation. Mediates cAMP-gene regulation by binding specifically to phosphorylated CREB protein. Also functions as acetyltransferase for nonhistone targets. Acetylates 'Lys-131' of ALX1 and acts as its coactivator in the presence of CREBBP. Acetylates SIRT2 and is proposed to indirectly increase the transcriptional activity of TP53 through acetylation and subsequent attenuation of SIRT2 deacetylase function. Acetylates HDAC1 leading to its inactivation and modulation of transcription. Acts as a TFAP2A-mediated transcriptional coactivator in presence of CITED2. Plays a role as a coactivator of NEUROD1-dependent transcription of the secretin and p21 genes and controls terminal differentiation of cells in the intestinal epithelium. Promotes cardiac myocyte enlargement. Can also mediate transcriptional repression. Binds to and may be involved in the transforming capacity of the adenovirus E1A protein. In case of HIV-1 infection, it is recruited by the viral protein Tat. Regulates Tat's transactivating activity and may help inducing chromatin remodeling of proviral genes. Acetylates FOXO1 and enhances its transcriptional activity.
DNA-directed RNA polymerase II subunit RPB1 (POLR2A, UniProt P24928), EC 2.7.7.6; 2.7.7.48. DNA-dependent RNA polymerase catalyzes the transcription of DNA into RNA using the four ribonucleoside triphosphates as substrates. Largest and catalytic component of RNA polymerase II which synthesizes mRNA precursors and many functional non-coding RNAs. Forms the polymerase active center together with the second largest subunit. Pol II is the central component of the basal RNA polymerase II transcription machinery. It is composed of mobile elements that move relative to each other. RPB1 is part of the core element with the central large cleft, the clamp element that moves to open and close the cleft and the jaws that are thought to grab the incoming DNA template. At the start of transcription, a single stranded DNA template strand of the promoter is positioned within the central active site cleft of Pol II. A bridging helix emanates from RPB1 and crosses the cleft near the catalytic site and is thought to promote translocation of Pol II by acting as a ratchet that moves the RNA-DNA hybrid through the active site by switching from straight to bent conformations at each step of nucleotide addition. During transcription elongation, Pol II moves on the template as the transcript elongates. Elongation is influenced by the phosphorylation status of the C-terminal domain (CTD) of Pol II largest subunit (RPB1), which serves as a platform for assembly of factors that regulate transcription initiation, elongation, termination and mRNA processing. Acts as a RNA-dependent RNA polymerase when associated with small delta antigen of Hepatitis delta virus, acting both as a replicate and transcriptase for the viral RNA circular genome.
Recombining binding protein suppressor of hairless (RBPJ, UniProt Q06330). Transcriptional regulator that plays a central role in Notch signaling, a signaling pathway involved in cell-cell communication that regulates a broad spectrum of cell-fate determinations. Acts as a transcriptional repressor when it is not associated with Notch proteins. When associated with some NICD product of Notch proteins (Notch intracellular domain), it acts as a transcriptional activator that activates transcription of Notch target genes. Probably represses or activates transcription via the recruitment of chromatin remodeling complexes containing histone deacetylase or histone acetylase proteins, respectively. Specifically binds to the immunoglobulin kappa-type J segment recombination signal sequence. Binds specifically to methylated DNA.
Transcription elongation factor SPT6 (SUPT6H, UniProt Q7KZ85). Transcription elongation factor which binds histone H3 and plays a key role in the regulation of transcription elongation and mRNA processing. Enhances the transcription elongation by RNA polymerase II (RNAPII) and is also required for the efficient activation of transcriptional elongation by the HIV-1 nuclear transcriptional activator, Tat. Besides chaperoning histones in transcription, acts to transport and splice mRNA by forming a complex with IWS1 and the C-terminal domain (CTD) of the RNAPII subunit RPB1 (POLR2A). The SUPT6H:IWS1:CTD complex recruits mRNA export factors (ALYREF/THOC4, EXOSC10) as well as histone modifying enzymes (such as SETD2), to ensure proper mRNA splicing, efficient mRNA export and elongation-coupled H3K36 methylation, a signature chromatin mark of active transcription. SUPT6H via its association with SETD1A, regulates both class-switch recombination and somatic hypermutation through formation of H3K4me3 epigenetic marks on activation-induced cytidine deaminase (AICDA) target loci. Promotes the activation of the myogenic gene program by entailing erasure of the repressive H3K27me3 epigenetic mark through stabilization of the chromatin interaction of the H3K27 demethylase KDM6A.